Reaction: acetyl-CoA + choline = CoA
Not balanced or not checked.
Compounds:
- acetyl-CoA (MNXM1104266; chebi:57288), C23H34N7O17P3S, charge -4, SMILES CC(=O)SCCNC(=O)CCNC(=O)[C@H](O)C(C)(C)COP(=O)([O-])OP(=O)([O-])OC[C@H]1O[C@@H](N2C=NC3=C2N=CN=C3N)[C@H](O)[C@@H]1OP(=O)([O-])[O-]
- choline (MNXM90; chebi:15354), C5H14NO, charge 1, SMILES C[N+](C)(C)CCO
- CoA (MNXM727276; chebi:57287), C21H32N7O16P3S, charge -4, SMILES CC(C)(COP(=O)([O-])OP(=O)([O-])OC[C@H]1O[C@@H](N2C=NC3=C2N=CN=C3N)[C@H](O)[C@@H]1OP(=O)([O-])[O-])[C@@H](O)C(=O)NCCC(=O)NCCS

The same reaction in each source database:
- ModelSEED: Acetyl-CoA + Choline = CoA

Names: choline O-acetyltransferase
EC numbers: 2.3.1.6 (choline O-acetyltransferase)
Source identifiers: ModelSEED rxn42256
MetaNetX MNXR184508
